# Glycochenodeoxycholate
KEGG compound C05466
Also called: Glycochenodeoxycholic acid; Chenodeoxyglycocholate

## Properties
Formula: C26H43NO5
Exact mass: 449.3141
Mol weight: 449.62

## Reactions
Glycochenodeoxycholate + H2O <=> Chenodeoxycholate + Glycine (R03975, EC 3.5.1.24)
3'-Phosphoadenylyl sulfate + Glycochenodeoxycholate <=> Adenosine 3',5'-bisphosphate + Glycochenodeoxycholate 7-sulfate (R07289, EC 2.8.2.34)
Chenodeoxycholoyl-CoA + Glycine <=> Glycochenodeoxycholate + CoA (R08744, EC 2.3.1.65)

## Pathways
Primary bile acid biosynthesis (map00120)
Secondary bile acid biosynthesis (map00121)
Bile secretion (map04976)
Cholesterol metabolism (map04979)

## Classification
Lipids > ST  Sterol lipids > ST04 Bile acids and derivatives > ST0402 C26 bile acids, alcohols, and derivatives
Lipids > ST  Sterol lipids > ST05 Steroid conjugates > ST0503 Glycine conjugates

## Cross-references
CAS: 640-79-9
PubChem: 7826
ChEBI: 36274
LIPIDMAPS: LMST05030008
PDB-CCD: CHO[PDBj]
NIKKAJI: J22.601G
